trans-sodium crocetinate
Rattus norvegicus, Comparative Toxicogenomics Database, MeSH C487773

Interactions in context:
- trans-sodium crocetinate inhibits the reaction [Palmitates results in decreased expression of ADIPOQ mRNA] (PMID 17471172)
- trans-sodium crocetinate inhibits the reaction [Palmitates results in decreased expression of ADIPOQ protein] (PMID 17471172)
- trans-sodium crocetinate inhibits the reaction [Arsenic Trioxide results in decreased expression of and results in decreased phosphorylation of AKT1 protein] (PMID 32919218)
- trans-sodium crocetinate inhibits the reaction [Arsenic Trioxide results in increased expression of BAX protein] (PMID 32919218, 33173984)
- trans-sodium crocetinate inhibits the reaction [Arsenic Trioxide results in decreased expression of BCL2 protein] (PMID 32919218, 33173984)
- trans-sodium crocetinate inhibits the reaction [Arsenic Trioxide results in increased expression of CASP3 protein] (PMID 32919218)
- trans-sodium crocetinate inhibits the reaction [Arsenic Trioxide results in decreased activity of CAT protein] (PMID 33173984)
- trans-sodium crocetinate inhibits the reaction [Arsenic Trioxide results in decreased expression of CAT protein] (PMID 32919218)
- trans-sodium crocetinate inhibits the reaction [Arsenic Trioxide results in increased expression of CYCS protein] (PMID 32919218)
- trans-sodium crocetinate inhibits the reaction [Arsenic Trioxide results in increased expression of IL1A protein] (PMID 33173984)
- trans-sodium crocetinate inhibits the reaction [Arsenic Trioxide results in increased expression of IL1B protein] (PMID 32919218)
- trans-sodium crocetinate inhibits the reaction [Arsenic Trioxide results in increased expression of IL6 protein] (PMID 33173984)
- trans-sodium crocetinate inhibits the reaction [Norepinephrine results in increased activity of MMP2 protein] (PMID 16864425)
- trans-sodium crocetinate inhibits the reaction [Norepinephrine results in increased expression of MMP2 mRNA] (PMID 16864425)
- trans-sodium crocetinate inhibits the reaction [Norepinephrine results in increased expression of MMP9 mRNA] (PMID 16864425)
- trans-sodium crocetinate inhibits the reaction [Arsenic Trioxide results in increased expression of RELA protein] (PMID 33173984)
- trans-sodium crocetinate inhibits the reaction [Arsenic Trioxide results in decreased expression of SIRT1 protein] (PMID 33173984)
- trans-sodium crocetinate inhibits the reaction [Arsenic Trioxide results in increased expression of TNF protein] (PMID 32919218, 33173984)
- trans-sodium crocetinate inhibits the reaction [Palmitates results in increased expression of TNF mRNA] (PMID 17471172)
- trans-sodium crocetinate inhibits the reaction [Palmitates results in increased expression of TNF protein] (PMID 17471172)

Effects on cell and tissue processes:
- trans-sodium crocetinate inhibits the reaction [Arsenic Trioxide results in increased apoptotic process], in Kidney (PMID 32919218)
- trans-sodium crocetinate inhibits the reaction [Arsenic Trioxide results in increased creatine kinase activity], in Serum (PMID 33173984)
- trans-sodium crocetinate inhibits the reaction [[Arsenic Trioxide affects glutathione metabolic process] which results in decreased abundance of Glutathione], in Serum (PMID 32919218)
- trans-sodium crocetinate inhibits the reaction [Arsenic Trioxide results in decreased glutathione peroxidase activity], in Serum (PMID 33173984)
- trans-sodium crocetinate inhibits the reaction [Arsenic Trioxide results in increased lactate dehydrogenase activity], in Serum (PMID 33173984)
- trans-sodium crocetinate inhibits the reaction [[Arsenic Trioxide affects lipid catabolic process] which results in increased abundance of Lipid Peroxides], in Kidney (PMID 32919218)
- trans-sodium crocetinate inhibits the reaction [[Arsenic Trioxide affects lipid catabolic process] which results in increased abundance of Malondialdehyde], in Serum (PMID 32919218, 33173984)
- trans-sodium crocetinate inhibits the reaction [Arsenic Trioxide results in increased protein oxidation], in Kidney (PMID 32919218)
- trans-sodium crocetinate inhibits the reaction [[Arsenic Trioxide affects reactive oxygen species metabolic process] which results in increased abundance of Reactive Oxygen Species], in Heart (PMID 33173984)
- trans-sodium crocetinate inhibits the reaction [[Arsenic Trioxide affects reactive oxygen species metabolic process] which results in increased abundance of Reactive Oxygen Species], in Kidney (PMID 32919218)
- trans-sodium crocetinate inhibits the reaction [Arsenic Trioxide results in decreased superoxide dismutase activity], in Serum (PMID 33173984)
